6-amino-N-(3-(4-(4-morpholinyl)pyrido(3',2'-4,5)furo(3,2-d)pyrimidin-2-yl)phenyl)-3-pyridinecarboxamide
Mus musculus, Comparative Toxicogenomics Database, MeSH C540576

Interactions in context:
- 6-amino-N-(3-(4-(4-morpholinyl)pyrido(3',2'-4,5)furo(3,2-d)pyrimidin-2-yl)phenyl)-3-pyridinecarboxamide inhibits the reaction [N-Formylmethionine Leucyl-Phenylalanine results in increased activity of RAC1 protein] (PMID 28779020)
- 6-amino-N-(3-(4-(4-morpholinyl)pyrido(3',2'-4,5)furo(3,2-d)pyrimidin-2-yl)phenyl)-3-pyridinecarboxamide inhibits the reaction [N-Formylmethionine Leucyl-Phenylalanine results in increased activity of RAC2 protein] (PMID 28779020)

Effects on cell and tissue processes:
- 6-amino-N-(3-(4-(4-morpholinyl)pyrido(3',2'-4,5)furo(3,2-d)pyrimidin-2-yl)phenyl)-3-pyridinecarboxamide results in decreased phagosome-lysosome fusion, in Femur, Tibia, Bone Marrow, Neutrophils (PMID 28779020)
